Relations of Homo sapiens ZNF146 in Comparative Toxicogenomics Database, through Pathway Commons
This database curates links between chemicals and genes. Its gene-to-gene pairs are inferred by rule, often only because both genes are linked to the same chemical, so the cited papers may not show a direct effect.

ZNF146 has its expression controlled by NOG [PMID 27188386].
ZNF146 is affected by Arsenic [PMID 25304211]; CGP 52608 [PMID 28238834]; Nicotine [PMID 16949557]; all-trans-retinoic acid [PMID 33167477]; aristolochic acid A [PMID 33212167]; benzo[a]pyrene [PMID 17879257]; benzo[a]pyrene diol epoxide I [PMID 20382639]; bisphenol A [PMID 30903817, 31601247]; copper(II) sulfate [PMID 19549813]; cyclosporin A [PMID 20106945]; dicrotophos [PMID 28302478]; dorsomorphin [PMID 27188386]; doxorubicin [PMID 29803840]; formaldehyde [PMID 23649840]; fulvestrant [PMID 31601247]; kojic acid [PMID 16595896]; methyl methanesulfonate [PMID 23649840]; methylmercury chloride [PMID 28001369]; nickel atom [PMID 23195993]; nickel sulfate [PMID 22714537]; paracetamol [PMID 21420995]; perfluorononanoic acid [PMID 32588087]; perfluorooctane-1-sulfonic acid [PMID 27153767]; phenylmercury acetate [PMID 26272509, 27188386]; sodium arsenite [PMID 34032870].
ZNF146 is affected by succimer [PMID 26378955]; trichostatin A [PMID 28542535]; valproic acid [PMID 23179753, 25979313]; zoledronic acid [PMID 20977926].
ZNF146 is in a complex with RORA.